SOCS5 (Homo sapiens): relations recorded in Comparative Toxicogenomics Database
Gene-to-gene relations here were derived automatically, often by joining two papers through a shared chemical. They need not mean that one gene acts on the other.

SOCS5 has its expression controlled by INS [PMID 28628672]; NOG [PMID 27188386].
SOCS5 has its state changed by AQP7 [PMID 11972053, 32406909]; AQP9 [PMID 11972053, 19341753, 32406909]; AS3MT [PMID 28537708, 32406909]; CTSL [PMID 23968587, 32406909]; GSTO1 [PMID 16930657, 32406909]; PNP [PMID 12928150, 19248796, 32406909]; SLCO1B1 [PMID 16479312, 32406909].
SOCS5 is affected by 2,3,7,8-tetrachlorodibenzodioxine [PMID 17101203, 19933214, 33387578, 34747641]; 3-isobutyl-1-methyl-7H-xanthine [PMID 28628672]; Delta(9)-tetrahydrocannabinol [PMID 29691375]; Glyphosate [PMID 31295307]; acrylamide [PMID 32763439]; all-trans-retinoic acid [PMID 20488242, 23724009]; aristolochic acid A [PMID 33212167]; arsenite(3-) [PMID 32406909]; benzo[a]pyrene [PMID 27901495]; benzo[a]pyrene diol epoxide I [PMID 19150397]; bisphenol A [PMID 28628672]; bortezomib [PMID 20977926]; cobalt dichloride [PMID 19376846]; copper(II) sulfate [PMID 19549813]; coumestrol [PMID 19167446]; dexamethasone [PMID 28628672]; dicrotophos [PMID 28302478]; dorsomorphin [PMID 27188386]; formaldehyde [PMID 20655997]; hydrogen peroxide [PMID 18951874]; indometacin [PMID 16984733, 28628672]; melphalan [PMID 22363485]; paracetamol [PMID 21420995, 33387578]; sarin [PMID 19522546]; sunitinib [PMID 31533062].
SOCS5 is affected by trichostatin A [PMID 26272509, 27188386]; urethane [PMID 28818685]; valproic acid [PMID 23179753, 29154799].
SOCS5 is in a complex with G3BP1.